Canonical NF-kB pathway
Organism: Homo sapiens. WikiPathways WP4562.
Classified as: nuclear factor kappa B signaling pathway

The canonical NF-KB pathway is induced by the ligand-dependent activation of a variety of receptors. Stimulus-dependent activation of the IKK complex results in the phosphorylation and subsequent proteasomal degradation of IκBα and IκBε (NFKBIA and NFKBIE). This allows the nuclear translocation of transcriptionally active RelA/p50 (RELA, NFKB1) or c-Rel/p50 heterodimers (REL, NFKB1).

Interactions (the order is not curated; it follows the arrows of the diagram):
1. NFKB stimuli stimulates CHUK:IKBKB {P}:IKBKG complex
2. RELA:NFKBIA:REL:NFKB1:NFKBIE complex modifies RELA:NFKBIA {P}:REL:NFKB1:NFKBIE {P} complex (stimulated by CHUK:IKBKB {P}:IKBKG complex)
3. RELA:NFKBIA {P}:REL:NFKB1:NFKBIE {P} complex => NFKBIA:NFKBIE complex
4. RELA:NFKBIA {P}:REL:NFKB1:NFKBIE {P} complex => RELA:REL:NFKB1 complex
5. NFKBIA:NFKBIE complex => degradation

Genes and proteins (8): RELA, NFKBIA, REL, NFKB1, NFKBIE, CHUK, IKBKB, IKBKG

Diagram labels: Nucleus
References:
- Grondona P et al. (2018) NF-κB Activation in Lymphoid Malignancies: Genetics, Signaling, and Targeted Therapy. Biomedicines. PMID 29587428